A compound

[Properties]
- Formula: C6H11O5R

The compound described above: alpha-L-Rhamnoside
KEGG compound C02757

[Cross-references]
- PubChem:
- ChEBI:
